Pathway: pentose phosphate pathway
Organism: Lactobacillus gasseri (strain ATCC 33323 / DSM 20243 / BCRC 14619 / CIP 102991 / JCM 1131 / KCTC 3163 / NCIMB 11718 / NCTC 13722 / AM63)

Class: Carbohydrate degradation

Sub-pathway: D-ribose 5-phosphate from D-ribulose 5-phosphate (non-oxidative stage)
Step 1 of 1: Ribose-5-phosphate isomerase A, gene rpiA (LGAS_0557), UniProt Q045B8, EC 5.3.1.6
  aldehydo-D-ribose 5-phosphate = D-ribulose 5-phosphate [RHEA:14657]
  Evidence for the pathway: by sequence model
